Organism: Homo sapiens

Regulation collected from pathway and interaction resources:
- CSNK2A1 (Casein kinase II subunit alpha) activates [this gene product] [HPRD, HPRD-phos, PhosphoPoint, PhosphoSite, SIGNOR, iPTMnet, phosphoELM; PMID 10650937, 12210764, 19556345, 25073020, 7530253]
- PLG (Plasminogen) acts on [this gene product] [HPRD, HPRD-phos; PMID 7538844, 8843739, 9337997, 9688635]
- PRKDC (DNA-dependent protein kinase catalytic subunit) acts on [this gene product] [Lit-BM-17, PhosphoSite, iPTMnet; PMID 23178489, 17108124, 23557743]
- TP53 (Cellular tumor antigen p53) activates [this gene product] [ACSN, SPIKE, Wang; PMID 17409411, 7566179, 18431400]
- F2 (Prothrombin) acts on [this gene product] [HPRD, HPRD-phos; PMID 7538844, 8843739]
- KLK3 (Prostate-specific antigen) activates [this gene product] [HPRD, HPRD-phos, Wang; PMID 7538844, 10218588]
- TF (Serotransferrin) inhibits [this gene product] [HPRD, Wang; PMID 11297622, 11749962]
- AR (Androgen receptor) activates [this gene product] [SPIKE; PMID 16825320]
- CSNK2A2 (Casein kinase II subunit alpha') acts on [this gene product] [HPRD, PhosphoPoint, PhosphoSite, phosphoELM; PMID 10650937]
- CTSG (Cathepsin G) acts on [this gene product] [HPRD, HPRD-phos; PMID 10512690]
- IGF1R (Insulin-like growth factor 1 receptor) acts on [this gene product] [HPRD, PhosphoPoint; PMID 9389554]
- Signalling regulators without a cited paper, each inhibits [this gene product]: TFRC [Wang]
- Signalling regulators without a cited paper, each activates [this gene product]: TGFB1, TP63 [Wang]
- TP53 (Cellular tumor antigen p53) induces transcription of [this gene product] [DoRothEA-reviews, ExTRI, GEREDB, KEGG, RegNetwork, TFactS, TRED, TRRUST, DoRothEA confidence A; PMID 10101800, 15661074, 15713654, 18084616, 20003326, 23810988, 7566179, 9525742]
- SP3 (Transcription factor Sp3) induces transcription of [this gene product] [ExTRI, RegNetwork, TRED, TRRUST, DoRothEA confidence A; PMID 11517158, 12200149, 15247904, 16456404]
- VDR (Vitamin D3 receptor) represses transcription of [this gene product] [DoRothEA-A, ExTRI, ORegAnno, TRRUST, DoRothEA confidence A; PMID 14963110, 18212051, 20855290, 23770368]
- SP1 (Transcription factor Sp1) induces transcription of [this gene product] [ExTRI, RegNetwork, TRED, TRRUST, DoRothEA confidence A; PMID 11517158, 12200149, 15247904]
- AR (Androgen receptor) induces transcription of [this gene product] [DoRothEA-A, ExTRI, HTRIdb, IntAct, TRRUST, DoRothEA confidence A; PMID 20610535, 23859805]
- EWSR1 (RNA-binding protein EWS) represses transcription of [this gene product] [ExTRI, NTNU.Curated; PMID 15282325, 21531709]
- FLI1 (Friend leukemia integration 1 transcription factor) represses transcription of [this gene product] [ExTRI, RegNetwork, TRED, TRRUST, DoRothEA confidence A; PMID 15282325, 21531709]
- HOXC6 (Homeobox protein Hox-C6) represses transcription of [this gene product] [ExTRI, GEREDB, TRRUST, DoRothEA confidence D; PMID 15637592, 18339881]
- CDX2 (Homeobox protein CDX-2) represses transcription of [this gene product] [ExTRI, NTNU.Curated, TRRUST, DoRothEA confidence D; PMID 17297462]
- DLX5 (Homeobox protein DLX-5) induces transcription of [this gene product] [GEREDB, TRRUST, DoRothEA confidence D; PMID 17278996]
- DNMT3A (DNA (cytosine-5)-methyltransferase 3A) represses transcription of [this gene product] [TRRUST; PMID 19070387]
- EP300 (Histone acetyltransferase p300) induces transcription of [this gene product] [TRRUST; PMID 12200149]
- FOXO3 (Forkhead box protein O3) induces transcription of [this gene product] [ExTRI, NTNU.Curated; PMID 16690749]
- HDAC1 (Histone deacetylase 1) induces transcription of [this gene product] [TRRUST; PMID 12200149]
- MECP2 (Methyl-CpG-binding protein 2) represses transcription of [this gene product] [SIGNOR, TRRUST, DoRothEA confidence D; PMID 17278996]
- NCOR1 (Nuclear receptor corepressor 1) represses transcription of [this gene product] [TRRUST; PMID 23098689]
- RUNX1 (Runt-related transcription factor 1) represses transcription of [this gene product] [ExTRI, GEREDB, Pavlidis2021; PMID 15592512]
- SND1 (Staphylococcal nuclease domain-containing protein 1) induces transcription of [this gene product] [SIGNOR; PMID 23878061]
- USF1 (Upstream stimulatory factor 1) induces transcription of [this gene product] [ExTRI, NTNU.Curated; PMID 17823260]
- Transcription factors without a cited paper, each regulates transcription of [this gene product]: STAT1 [KEGG, PAZAR, DoRothEA confidence A]
- hsa-miR-125b targets the mRNA of [this gene product] [miRecords; PMID 18056640]
- hsa-miR-133a-5p targets the mRNA of [this gene product] [miRTarBase; PMID 32703944]
- hsa-miR-210-3p targets the mRNA of [this gene product] [miRTarBase; PMID 23028679]
- hsa-miR-409-3p targets the mRNA of [this gene product] [miRTarBase; PMID 33041662]
- Small molecules without a cited paper, each acts on [this gene product]: 3385 [CancerDrugsDB]
- Cleavage at Arg124 by PLG [HPRD; PMID 7538844, 8843739]; F2 [HPRD; PMID 7538844, 8843739]; KLK3 [HPRD; PMID 7538844]
- Phosphorylation at Ser138 by CSNK2A1 [HPRD, KEA, PhosphoSite, SIGNOR; PMID 10650937]; CSNK2A2 [KEA; PMID 10650937]
- Phosphorylation at Ser140 by CSNK2A1 [HPRD, KEA, PhosphoSite, SIGNOR; PMID 10650937]; CSNK2A2 [KEA; PMID 10650937]
- Phosphorylation at Ser144 by CSNK2A1 [HPRD, KEA, PhosphoSite, phosphoELM; PMID 10650937]; CSNK2A2 [HPRD, PhosphoSite, phosphoELM]
- Phosphorylation at Ser145 by CSNK2A1 [HPRD; PMID 10650937]
- Phosphorylation at Ser146 by CSNK2A1 [HPRD, KEA, PhosphoSite, phosphoELM; PMID 10650937]; CSNK2A2 [HPRD, PhosphoSite, phosphoELM]
- Cleavage at Arg159 by KLK3 [HPRD; PMID 7538844]
- Cleavage at Arg165 by KLK3 [HPRD; PMID 7538844]
- Cleavage at His169 by CTSG [HPRD; PMID 10512690]
- Cleavage at His175 by CTSG [HPRD; PMID 10512690]
- Phosphorylation at Ser183 by PRKDC [PhosphoSite]
- Phosphorylation at Ser189 by PRKDC [PhosphoSite]
- Phosphorylation at Ser194 by CSNK2A1 [PhosphoSite]
- Phosphorylation at Ser200 by CSNK2A1 [PhosphoSite]
- Cleavage at Leu230 by CTSG [HPRD; PMID 10512690]
- Cleavage at Leu236 by CTSG [HPRD; PMID 10512690]
- Binding partners, no direction known: ADAM12 [BioGRID, HINT, HPRD, Lit-BM-17; PMID 11095942, 10849447]; CD44 [HINT, HPRD; PMID 12127836, 30184438]; COL1A1 [HPRD, Lit-BM-17; PMID 12735930]; EPHB2 [KEGG]; FN1 [BioGRID, HINT, HPRD, Lit-BM-17; PMID 12127836, 11344214]; GSK3B [KEGG]; GTF3C1 [HPRD, SPIKE; PMID 16169070]; LTBP1 [HPRD, SPIKE; PMID 12962157, 16713569]; MAPK1 [KEGG]; MT-RNR2 [HINT, IntAct; PMID 14561895, 30184438]; MTOR [KEGG]; POLA2 [HPRD, SPIKE; PMID 16169070]

Intercellular roles and location: ecm, extracellular, intracellular, ligand, ligand regulator, secreted

Target: IGFBP3
Identifier: P17936
Protein name: Insulin-like growth factor-binding protein 3